alpha-2,8-Linked polymer of sialic acid (cpd12551) in ModelSEED biochemistry

formula C9H12NO8R4, charge 0, mass 267.0

Consumed in:
- Acetyl-CoA + alpha-2,8-Linked polymer of sialic acid <=> CoA + Polysialic acid acetylated at O-7 (rxn06707, EC 2.3.1.136)
- Acetyl-CoA + alpha-2,8-Linked polymer of sialic acid <=> CoA + Polysialic acid acetylated at O-9 (rxn07216, EC 2.3.1.136)